Candidate Homo sapiens genes, from OCR of the figure and alias matching: PTEN, PDK1, FOXO3, TSC2, TSC1

Caption: Illustration of the PI3K pathway signaling pathway. Molecules that maintain the dormancy of the primordial follicles are PTEN, Foxo3a, p27, and TSC1/TSC2. Molecules that maintain the survival of primordial follicles include PI3K, PDK1, mTORC1, S6K1, and rpS6. RPTK, receptor protein tyrosine kinase; PTEN, phosphatase and tensin homolog; PIP2, phosphatidylinositol (4,5)-bisphosphate; PIP3, phosphatidylinositol (3,4,5)-triphosphate; PI3K, phosphatidylinositol 3-kinase; PDK1, 3-phosphoinositide-dependent protein kinase-1; Akt, protein kinase B; FOXO3a, forkhead box O3a; mTORC1,C2, mammalian target of rapamycin complex 1,2; TSC1/2, tuberin/tuberous sclerosis complex 1,2; S6K1, p70 ribosomal protein S6 kinase 1; rpS6, S6K1-ribosomal protein S6; p27, cyclin-dependent kinase inhibitor p27Kip1 (Modified from Reddy et al. []).
Paper: Control of ovarian primordial follicle activation. Jin Yeong Kim. Clin Exp Reprod Med. 2012 Mar;39(1):10-14. PMC3341446, F1
Pathway figure: Illustration of the PI3K pathway signaling pathway
